glycolaldehyde phosphate (cpd33434) in ModelSEED biochemistry

formula C2H3O5P, charge -2, mass 138.016; SMILES O=CCOP(=O)([O-])[O-]; InChIKey LSAQVYAXNBXMMR-UHFFFAOYSA-L

Synonyms: 2-(phosphonatooxy)acetaldehyde; 2-oxoethyl phosphate

MetaCyc CPD-19745; ChEBI 133927

Formed in:
- Dihydroneopterin phosphate <=> 6-hydroxymethyl dihydropterin + glycolaldehyde phosphate (rxn41024, EC 4.1.2.59)
- H2O + a [DNA]-nucleotide-3'-phosphoglycolaldehyde <=> H+ + 3-Hydroxy-Terminated-DNAs + glycolaldehyde phosphate (rxn59791)